STX16 (syntaxin 16)
Signalling relations curated in SPIKE. Organism: Homo sapiens.

Interacts with: TAF1 (IP) [PMID 16713569]; PTPN12 (Y2H) [PMID 15231748]